# Efna2
Organism: Mus musculus
Protein name: Ephrin-A2

Receptors in cell-cell communication lists:
Epha2 (Ephrin type-A receptor 2): listed by Baccin 2020, Cain 2020, CellChatDB v2, CellTalkDB, ConnectomeDB2025, Ding 2016, LIANA mouse consensus, NicheNet v1, OmniPath ligrecextra, Skelly 2018; EPHA signalling; cell-cell contact; stimulation; membrane ligand; curators' verdict: correct; PMID 15114347, 8755474, 11114742, 15777695, 22568954, 24003208, 23331499, 10072375, 9267020, 18988627
Epha4 (Ephrin type-A receptor 4): listed by Baccin 2020, Cain 2020, CellChatDB v2, CellTalkDB, ConnectomeDB2025, Ding 2016, LIANA mouse consensus, NicheNet v1, OmniPath ligrecextra, Skelly 2018; EPHA signalling; cell-cell contact; stimulation; membrane ligand; curators' verdict: correct; PMID 15114347, 11114742, 22568954, 19836338, 24003208, 9330863
Epha3 (Ephrin type-A receptor 3): listed by Baccin 2020, Cain 2020, CellChatDB v2, CellTalkDB, ConnectomeDB2025, LIANA mouse consensus, NicheNet v1, Skelly 2018, Yuzwa 2016; EPHA signalling; cell-cell contact; membrane ligand; curators' verdict: not expressed; PMID 15114347, 25281279, 11114742, 22568954, 9751130
Epha5 (Ephrin type-A receptor 5): listed by Baccin 2020, Cain 2020, CellChatDB v2, CellTalkDB, ConnectomeDB2025, Ding 2016, LIANA mouse consensus, NicheNet v1, Skelly 2018; EPHA signalling; cell-cell contact; membrane ligand; curators' verdict: correct; PMID 15114347, 10531456, 11114742, 22568954, 9330863
Epha7 (Ephrin type-A receptor 7): listed by Baccin 2020, Cain 2020, CellChatDB v2, CellTalkDB, ConnectomeDB2025, LIANA mouse consensus, NicheNet v1, OmniPath ligrecextra, Skelly 2018; EPHA signalling; cell-cell contact; stimulation; membrane ligand; curators' verdict: not expressed; PMID 15114347, 10366629, 11114742, 22568954, 24003208, 9330863, 23331499, 9576626
Epha8 (Ephrin type-A receptor 8): listed by Baccin 2020, Cain 2020, CellChatDB v2, CellTalkDB, ConnectomeDB2025, LIANA mouse consensus, NicheNet v1, OmniPath ligrecextra, Skelly 2018; EPHA signalling; cell-cell contact; stimulation; membrane ligand; curators' verdict: not expressed; PMID 15114347, 10515610, 11114742, 22568954, 24003208, 9330863, 23331499, 9576626
Epha1 (Ephrin type-A receptor 1): listed by Cain 2020, CellChatDB v2, CellTalkDB, ConnectomeDB2025, LIANA mouse consensus, NicheNet v1, OmniPath ligrecextra, Skelly 2018; EPHA signalling; cell-cell contact; inferred from the human pair; PMID 15114347, 29351356, 22568954, 24003208, 28589441, 11114742
Epha6 (Ephrin type-A receptor 6): listed by Baccin 2020, Cain 2020, CellTalkDB, ConnectomeDB2025, LIANA mouse consensus, NicheNet v1, Skelly 2018; membrane ligand; curators' verdict: not expressed; PMID 11114742, 22568954, 9330863
Epha10 (Ephrin type-A receptor 10): listed by CellTalkDB, ConnectomeDB2025, LIANA mouse consensus; inferred from the human pair; PMID 11114742, 15777695
Ephb2 (Ephrin type-B receptor 2): listed by ConnectomeDB2025, NicheNet v1; predicted; PMID 22568954
A0A338P6A7: listed by OmniPath ligrecextra; PMID 15114347, 24003208, 9751130, 22568954, 11114742, 9330863
E9PUQ0: listed by OmniPath ligrecextra; stimulation; PMID 10531456, 15114347, 24003208, 11114742, 9330863, 23331499, 10072375, 9576626
Ephb1 (Ephrin type-B receptor 1): listed by NicheNet v1; predicted
Ephb3 (Ephrin type-B receptor 3): listed by NicheNet v1; predicted
Ephb4 (Ephrin type-B receptor 4): listed by NicheNet v1; predicted
Ephb6 (Ephrin type-B receptor 6): listed by NicheNet v1; predicted
Tgfbr1 (TGF-beta receptor type-1): listed by NicheNet v1; predicted